Possible Homo sapiens genes, matched automatically to the figure's text: BCL2, CASP10, CASP1, CASP2, CASP12, CASP9, BAX, CASP7, CASP3, CASP14, CASP4, CASP5, CASP6, CASP8

Caption: Proposed mechanism of vitexin and isovitexin triggered apoptotic death of HeLa cells. The flow chart shows that vitexin and isovitexin induced apoptosis through the oxidative stress pathway and caspase 3 dependent signaling in cervical carcinoma cells in vitro.
Paper: C-Glycosylated flavonoids from black gram husk: Protection against DNA and erythrocytes from oxidative damage and their cytotoxic effect on HeLa cells. T.K. Girish, et al. Toxicol Rep. 2016;3:652-663. PMC5616018, F12
Pathway figure: Vitexin and isovitexin triggered apoptotic death of HeLa cells
